SynGO synapse annotation of Cttn
GO-CAM causal activity model. Organism: Rattus norvegicus.
Rationale: Using a validated antibody this paper describes that cortactin, a protein implicated in actin nucleation and branching, is expressed in hippocampal CA1 neurons and is enriched in dendritic spines. Here it concentrates in the core of the spine. Together with evidence that cortactin binds F-actin through its amino-terminal acidic region (see e.g. PMID 11018051) and that removal of this domain abrogates spine targeting (PMID 14684878), suggests that cortactin is enriched in spines by binding to F-actin.. Experimental description: from M&M: "Experiments were performed on adult (3-5 months old) male Sprague Dawley rats from Charles River (Raleigh, NC)."

Annotated activities:
1. activity of Cttn [PMID 15548644]
   occurs in: postsynaptic actin cytoskeleton (part of glutamatergic synapse (part of hippocampal formation)) [PMID 15548644]

Gene products: Cttn